Relations of Homo sapiens OR52N1 in Comparative Toxicogenomics Database, through Pathway Commons
Gene-to-gene relations here were derived automatically, often by joining two papers through a shared chemical. They need not mean that one gene acts on the other.

OR52N1 is affected by 2-palmitoylglycerol [PMID 37199045]; CGP 52608 [PMID 28238834]; Resveratrol [PMID 23557933]; benzo[a]pyrene [PMID 27901495].
OR52N1 is in a complex with RORA.